Atorvastatin
Mus musculus, Comparative Toxicogenomics Database, MeSH D000069059

Atorvastatin results in increased expression of mRNA:
- Abca1, Abcc2, Abcg2, Abcg5, Abcg8, Cyp27a1, Cyp39a1, Cyp7a1, Slc10a1, Slc22a1, Slc29a1, Slco1b2 (PMID 25278499)
- Abcb4, Abcc3, Cyp2b10, Cyp3a11, Slc10a2, Slco1a4 (PMID 15986414)
- Nfe2l1, Nfe2l2, Tfam (PMID 30511338)

Atorvastatin results in increased expression of protein:
- Abcb4, Abcc3, Cyp2b10, Cyp3a11, Slc10a2, Slco1a4 (PMID 15986414)
- Becn1 (PMID 20876807)
- Mstn (PMID 33034787)
- Tomm20 (PMID 30511338)

Atorvastatin results in decreased expression of protein:
- Adam12, Adam17, Hbegf, Mmp2, Nppb (PMID 18360054)
- Ppargc1a, Sod2, Tfam (PMID 30511338)
- Irf4 (PMID 33034787)

Atorvastatin results in decreased expression of mRNA:
- Cyp7b1, Fgf15, Nr0b2, Slco1a1 (PMID 25278499)
- Il6, Tnf (PMID 17521631)
- Ppargc1b (PMID 30511338)

Atorvastatin results in increased cleavage of protein:
- Casp3, Parp1 (PMID 20876807)

Atorvastatin affects the expression of protein:
- Myh2, Ppargc1b (PMID 30511338)

Atorvastatin results in increased phosphorylation of protein:
- Akt1 (PMID 19526287)

Atorvastatin results in decreased phosphorylation of protein:
- Foxo1 (PMID 33034787)

Atorvastatin results in increased activity of protein:
- Nr1i3 (PMID 15802384)

Atorvastatin affects the expression of mRNA:
- Ppargc1a (PMID 30511338)

Interactions in context:
- Atorvastatin inhibits the reaction [[Methionine deficiency co-treated with Choline deficiency] results in increased expression of ADGRE1 protein] (PMID 37023836)
- Atorvastatin inhibits the reaction [Homocysteine results in decreased phosphorylation of AKT1 protein] (PMID 20305681)
- Atorvastatin affects the reaction [APOE protein affects the susceptibility to Dietary Fats] (PMID 36395561)
- Atorvastatin inhibits the reaction [[APOE protein affects the susceptibility to Dietary Fats] which affects the activity of GPT protein] (PMID 32976958)
- Atorvastatin inhibits the reaction [[APOE protein affects the susceptibility to Dietary Fats] which affects the expression of BAX protein] (PMID 37121058)
- Atorvastatin inhibits the reaction [[APOE protein affects the susceptibility to Dietary Fats] which affects the expression of BCL2 protein] (PMID 37121058)
- Atorvastatin inhibits the reaction [[APOE protein affects the susceptibility to Dietary Fats] which affects the expression of CASP3 protein] (PMID 37121058)
- Atorvastatin inhibits the reaction [[APOE protein affects the susceptibility to Dietary Fats] which affects the expression of FTH1 protein] (PMID 32976958)
- Atorvastatin inhibits the reaction [[APOE protein affects the susceptibility to Dietary Fats] which affects the expression of GPX4 protein] (PMID 32976958)
- Atorvastatin inhibits the reaction [[APOE protein affects the susceptibility to Dietary Fats] which affects the expression of HMOX1 protein] (PMID 32976958)
- Atorvastatin inhibits the reaction [[APOE protein affects the susceptibility to Dietary Fats] which affects the expression of NFE2L2 protein] (PMID 32976958)
- Atorvastatin inhibits the reaction [[APOE protein affects the susceptibility to Dietary Fats] which affects the expression of RELA protein] (PMID 37121058)
- Atorvastatin inhibits the reaction [[APOE protein affects the susceptibility to Dietary Fats] which affects the expression of TFRC protein] (PMID 32976958)
- Atorvastatin inhibits the reaction [[APOE protein affects the susceptibility to Dietary Fats] which affects the expression of TRP53 protein] (PMID 37121058)
- Atorvastatin inhibits the reaction [APP protein results in decreased expression of SLC1A2 protein] (PMID 20816828)
- Atorvastatin inhibits the reaction [APP protein results in decreased expression of SLC1A3 protein] (PMID 20816828)
- ATG5 mutant form promotes the reaction [Atorvastatin results in increased cleavage of CASP3 protein] (PMID 20876807)
- ATG5 mutant form promotes the reaction [Atorvastatin results in increased cleavage of PARP1 protein] (PMID 20876807)
- ATG5 results in increased susceptibility to Atorvastatin (PMID 20876807)
- Atorvastatin inhibits the reaction [Homocysteine results in increased activity of CASP3 protein] (PMID 20305681)
- [PPARGC1B protein affects the susceptibility to Atorvastatin] which affects the cleavage of CASP3 protein (PMID 30511338)
- Atorvastatin inhibits the reaction [Sodium Glutamate results in increased phosphorylation of CHUK protein] (PMID 19800637)
- Atorvastatin inhibits the reaction [Phenylephrine results in increased expression of and results in increased phosphorylation of and results in increased activity of EGFR protein] (PMID 18360054)
- [Atorvastatin co-treated with Ciprofloxacin] results in increased expression of GPT protein (PMID 29679711)
- Atorvastatin inhibits the reaction [Dietary Fats results in increased expression of GPT protein] (PMID 36006763)
- Atorvastatin inhibits the reaction [[Methionine deficiency co-treated with Choline deficiency] results in increased expression of GPT protein] (PMID 37023836)
- Buthionine Sulfoximine promotes the reaction [[Atorvastatin co-treated with Ciprofloxacin] results in increased expression of GPT protein] (PMID 29679711)
- Atorvastatin inhibits the reaction [Sodium Glutamate results in increased phosphorylation of IKBKB protein] (PMID 19800637)
- Atorvastatin inhibits the reaction [[Methionine deficiency co-treated with Choline deficiency] results in increased expression of IL18 protein] (PMID 37023836)
- Atorvastatin inhibits the reaction [[Methionine deficiency co-treated with Choline deficiency] results in increased expression of IL1B mRNA] (PMID 37023836)
- Atorvastatin inhibits the reaction [[Methionine deficiency co-treated with Choline deficiency] results in increased expression of IL1B protein] (PMID 37023836)
- Atorvastatin inhibits the reaction [[Methionine deficiency co-treated with Choline deficiency] results in increased expression of IL6 protein] (PMID 37023836)
- Atorvastatin inhibits the reaction [Sodium Glutamate results in increased expression of IL6 mRNA] (PMID 19800637, 25834641)
- Atorvastatin inhibits the reaction [Sodium Glutamate results in increased expression of IL6 protein] (PMID 19800637)
- Atorvastatin inhibits the reaction [Sodium Glutamate results in increased expression of INS1 protein] (PMID 19800637)
- [Buthionine Sulfoximine co-treated with Atorvastatin co-treated with Ciprofloxacin] results in increased expression of LCN2 mRNA (PMID 29679711)
- Atorvastatin inhibits the reaction [Phenylephrine results in increased phosphorylation of and results in increased activity of MAPK1 protein] (PMID 18360054)
- Atorvastatin inhibits the reaction [Homocysteine results in increased phosphorylation of MAPK14 protein] (PMID 20305681)
- Atorvastatin inhibits the reaction [Phenylephrine results in increased phosphorylation of and results in increased activity of MAPK3 protein] (PMID 18360054)
- [Buthionine Sulfoximine co-treated with Atorvastatin co-treated with Ciprofloxacin] results in increased secretion of MB protein (PMID 29679711)
- [Buthionine Sulfoximine co-treated with Atorvastatin co-treated with Ciprofloxacin] results in increased expression of MIR133B mRNA (PMID 29679711)
- [Buthionine Sulfoximine co-treated with Atorvastatin co-treated with Ciprofloxacin] results in increased expression of MIR206 mRNA (PMID 29679711)
- [PPARGC1B protein affects the susceptibility to Atorvastatin] which affects the expression of MYH2 protein (PMID 30511338)
- [PPARGC1B protein affects the susceptibility to Atorvastatin] which affects the expression of NFE2L2 mRNA (PMID 30511338)
- Atorvastatin inhibits the reaction [[Methionine deficiency co-treated with Choline deficiency] results in increased expression of NFKB1 mRNA] (PMID 37023836)
- Atorvastatin inhibits the reaction [[Methionine deficiency co-treated with Choline deficiency] results in increased expression of NLRP3 mRNA] (PMID 37023836)
- Atorvastatin inhibits the reaction [Homocysteine results in decreased expression of NOS3 mRNA] (PMID 20305681)
- Atorvastatin inhibits the reaction [Homocysteine results in decreased phosphorylation of NOS3 protein] (PMID 20305681)
- Atorvastatin binds to and results in increased activity of NR1I2 protein (PMID 15986414)
- Atorvastatin promotes the reaction [Glucose inhibits the reaction [Palmitoyl Coenzyme A analog binds to PPARA protein]] (PMID 18812576)
- Atorvastatin inhibits the reaction [Dietary Fats results in increased expression of PPARG mRNA] (PMID 36006763)
- [PPARGC1B protein affects the susceptibility to Atorvastatin] which affects the expression of PPARGC1A mRNA (PMID 30511338)
- PPARGC1B protein affects the susceptibility to Atorvastatin (PMID 30511338)
- [PPARGC1B protein affects the susceptibility to Atorvastatin] which affects the expression of PPARGC1B mRNA (PMID 30511338, 30511338)
- [PPARGC1B protein affects the susceptibility to Atorvastatin] which affects the expression of SOD2 protein (PMID 30511338)
- [PPARGC1B protein affects the susceptibility to Atorvastatin] which affects the expression of TFAM mRNA (PMID 30511338)
- [PPARGC1B protein affects the susceptibility to Atorvastatin] which affects the expression of TOMM20 protein (PMID 30511338)
- Atorvastatin inhibits the reaction [Streptozocin results in increased activity of and results in increased localization of RAC1 protein] (PMID 17279352)
- Atorvastatin inhibits the reaction [Sodium Glutamate results in decreased expression of SLC2A4 mRNA] (PMID 25834641)
- Atorvastatin inhibits the reaction [Sodium Glutamate results in decreased expression of SLC2A4 protein] (PMID 25834641)
- Atorvastatin inhibits the reaction [Sodium Glutamate results in increased expression of SLC2A4 mRNA] (PMID 19800637)
- Atorvastatin inhibits the reaction [Sodium Glutamate results in increased expression of SLC2A4 protein] (PMID 19800637)
- Atorvastatin inhibits the reaction [Dietary Fats results in increased expression of TNF mRNA] (PMID 36006763)
- Atorvastatin inhibits the reaction [[Methionine deficiency co-treated with Choline deficiency] results in increased expression of TNF mRNA] (PMID 37023836)
- Atorvastatin inhibits the reaction [[Methionine deficiency co-treated with Choline deficiency] results in increased expression of TNF protein] (PMID 37023836)
- Atorvastatin inhibits the reaction [Sodium Glutamate results in increased expression of TNF mRNA] (PMID 19800637)
- Atorvastatin inhibits the reaction [Sodium Glutamate results in increased expression of TNF protein] (PMID 19800637)
- [Buthionine Sulfoximine co-treated with Atorvastatin co-treated with Ciprofloxacin] results in increased expression of XIRP1 mRNA (PMID 29679711)

Effects on cell and tissue processes:
- Atorvastatin results in increased apoptotic DNA fragmentation, in Muscle, Skeletal (PMID 30511338)
- [PPARGC1B protein affects the susceptibility to Atorvastatin] which affects apoptotic DNA fragmentation, in Muscle, Skeletal (PMID 30511338)
- Atorvastatin inhibits the reaction [Homocysteine results in increased apoptotic process], in Bone Marrow, Stem Cells, Endothelial Cells (PMID 20305681)
- Atorvastatin inhibits the reaction [APP protein results in increased cell death], in Hippocampus (PMID 20816828)
- Atorvastatin inhibits the reaction [Quinolinic Acid results in increased cell death], in Hippocampus (PMID 19526287)
- Atorvastatin inhibits the reaction [Homocysteine results in decreased cell differentiation], in Bone Marrow, Stem Cells, Endothelial Cells (PMID 20305681)
- ATG5 mutant form promotes the reaction [Atorvastatin results in decreased cell population proliferation], in Embryo, Mammalian, Fibroblasts (PMID 20876807)
- Atorvastatin inhibits the reaction [Homocysteine results in decreased cell population proliferation], in Bone Marrow, Stem Cells, Endothelial Cells (PMID 20305681)
- Atorvastatin results in decreased cell population proliferation, in Embryo, Mammalian, Fibroblasts (PMID 20876807)
- Atorvastatin results in decreased cellular respiration, in Muscle, Skeletal, Mitochondria (PMID 30511338)
- PPARGC1B protein affects the reaction [Atorvastatin results in decreased cellular respiration], in Muscle, Skeletal, Mitochondria (PMID 30511338)
- [PPARGC1B protein affects the susceptibility to Atorvastatin] which affects cellular respiration, in Muscle, Skeletal (PMID 30511338)
- [Atorvastatin co-treated with Sodium Glutamate] results in decreased cholesterol biosynthetic process, in Plasma (PMID 19800637)
- [Sodium Glutamate co-treated with Atorvastatin] results in decreased cholesterol biosynthetic process, in Plasma (PMID 25834641)
- Atorvastatin affects cholesterol homeostasis, in Plasma (PMID 23337345)
- Atorvastatin affects cholesterol homeostasis, in Serum (PMID 25319454)
- [Atorvastatin affects cholesterol homeostasis] which results in decreased abundance of Cholesterol, in Serum (PMID 25319454)
- Atorvastatin inhibits the reaction [[Dietary Fats affects cholesterol homeostasis] which results in increased abundance of Cholesterol], in Plasma (PMID 28554169)
- Atorvastatin inhibits the reaction [[Dietary Fats affects cholesterol homeostasis] which results in increased abundance of Cholesterol], in Liver (PMID 28554169)
- Atorvastatin inhibits the reaction [[[APOE protein affects the susceptibility to Dietary Fats] which affects cholesterol metabolic process] which affects the abundance of Cholesterol], in Liver (PMID 32976958)
- Atorvastatin inhibits the reaction [[[APOE protein affects the susceptibility to Dietary Fats] which affects cholesterol metabolic process] which affects the abundance of Cholesterol], in Serum (PMID 32976958)
- Atorvastatin inhibits the reaction [[Dietary Fats affects cholesterol metabolic process] which results in increased abundance of Cholesterol], in Serum (PMID 36006763)
- Atorvastatin inhibits the reaction [[[Methionine deficiency co-treated with Choline deficiency] affects cholesterol metabolic process] which results in decreased abundance of Cholesterol, LDL], in Serum (PMID 37023836)
- Atorvastatin inhibits the reaction [[Methionine deficiency co-treated with Choline deficiency] results in increased collagen fibril organization], in Liver (PMID 37023836)
- [PPARGC1B protein affects the susceptibility to Atorvastatin] which affects creatine kinase activity, in Plasma (PMID 30511338)
- Atorvastatin inhibits the reaction [[[APOE protein affects the susceptibility to Dietary Fats] which affects fatty acid metabolic process] which affects the abundance of Fatty Acids, Nonesterified], in Serum (PMID 32976958)
- Atorvastatin inhibits the reaction [[[APOE protein affects the susceptibility to Dietary Fats] which affects fatty acid metabolic process] which affects the abundance of Fatty Acids, Nonesterified], in Liver (PMID 32976958)
- Atorvastatin inhibits the reaction [[Dietary Fats affects glucose homeostasis] which results in increased abundance of Glucose], in Blood (PMID 28554169)
- Atorvastatin inhibits the reaction [[APOE protein affects the susceptibility to Dietary Fats] which affects glutathione peroxidase activity], in Liver (PMID 32976958)
- Atorvastatin results in increased hydrogen peroxide biosynthetic process, in Muscle, Skeletal (PMID 30511338)
- PPARGC1B protein affects the reaction [Atorvastatin results in increased hydrogen peroxide biosynthetic process], in Muscle, Skeletal (PMID 30511338)
- [PPARGC1B protein affects the susceptibility to Atorvastatin] which affects hydrogen peroxide biosynthetic process, in Muscle, Skeletal (PMID 30511338)
- Atorvastatin inhibits the reaction [[APOE protein affects the susceptibility to Dietary Fats] which affects iron ion homeostasis], in Liver (PMID 32976958)
- Atorvastatin inhibits the reaction [[APOE protein affects the susceptibility to Dietary Fats] which affects L-aspartate:2-oxoglutarate aminotransferase activity], in Serum (PMID 32976958)
- Atorvastatin inhibits the reaction [[[APOE protein affects the susceptibility to Dietary Fats] which affects lipid catabolic process] which affects the abundance of Malondialdehyde], in Liver (PMID 32976958)
- Atorvastatin inhibits the reaction [[APOE protein affects the susceptibility to Dietary Fats] which affects lipid droplet formation], in Liver (PMID 32976958)
- Atorvastatin inhibits the reaction [[Methionine deficiency co-treated with Choline deficiency] results in increased lipid droplet formation], in Liver (PMID 37023836)
- Atorvastatin inhibits the reaction [Sodium Glutamate results in increased macrophage migration], in Adipose Tissue (PMID 19800637)
- Atorvastatin inhibits the reaction [APP protein results in increased membrane lipid catabolic process], in Hippocampus (PMID 20816828)
- Atorvastatin affects mitochondrial DNA replication, in Muscle, Skeletal (PMID 30511338)
- Atorvastatin results in decreased NADH dehydrogenase (ubiquinone) activity, in Muscle, Skeletal (PMID 30511338)
- PPARGC1B protein affects the reaction [Atorvastatin results in decreased NADH dehydrogenase (ubiquinone) activity], in Muscle, Skeletal (PMID 30511338)
- [PPARGC1B protein affects the susceptibility to Atorvastatin] which affects NADH dehydrogenase (ubiquinone) activity, in Muscle, Skeletal (PMID 30511338)
- Atorvastatin results in increased positive regulation of cell death, in Hepatocytes, Cell Line, Tumor (PMID 25319454)
- Atorvastatin results in decreased positive regulation of cell population proliferation, in Hepatocytes, Cell Line, Tumor (PMID 25319454)
- Atorvastatin results in decreased positive regulation of cholesterol biosynthetic process, in Liver (PMID 25319454)
- [Atorvastatin results in decreased positive regulation of cholesterol biosynthetic process] which results in decreased abundance of cholest-5-ene-3,4-diol, in Liver (PMID 25319454)
- Atorvastatin inhibits the reaction [[[APOE protein affects the susceptibility to Dietary Fats] which affects reactive oxygen species metabolic process] which affects the abundance of Reactive Oxygen Species], in Liver (PMID 32976958)
- Atorvastatin affects regulation of bile acid metabolic process, in Serum (PMID 25278499)
- Atorvastatin affects regulation of bile acid metabolic process, in Liver (PMID 25278499)
- Atorvastatin affects regulation of bile acid metabolic process, in Intestine, Small (PMID 25278499)
- Atorvastatin affects regulation of bile acid metabolic process, in Intestine, Large (PMID 25278499)
- Atorvastatin affects regulation of bile acid metabolic process, in Feces (PMID 25278499)
- [Atorvastatin affects regulation of bile acid metabolic process] which results in decreased abundance of Bile Acids and Salts, in Intestine, Large (PMID 25278499)
- [Atorvastatin affects regulation of bile acid metabolic process] which results in decreased abundance of Taurocholic Acid, in Feces (PMID 25278499)
- [Atorvastatin affects regulation of bile acid metabolic process] which results in decreased abundance of tauromuricholic acid, in Intestine, Small (PMID 25278499)
- [Atorvastatin affects regulation of bile acid metabolic process] which results in decreased abundance of tauromuricholic acid, in Serum (PMID 25278499)
- [Atorvastatin affects regulation of bile acid metabolic process] which results in decreased abundance of tauromuricholic acid, in Liver (PMID 25278499)
- [Atorvastatin affects regulation of bile acid metabolic process] which results in decreased abundance of tauromuricholic acid, in Feces (PMID 25278499)
- [Atorvastatin affects regulation of bile acid metabolic process] which results in decreased abundance of ursodoxicoltaurine, in Feces (PMID 25278499)
- [Atorvastatin affects regulation of bile acid metabolic process] which results in decreased abundance of ursodoxicoltaurine, in Intestine, Small (PMID 25278499)
- [Atorvastatin affects regulation of bile acid metabolic process] which results in increased abundance of Chenodeoxycholic Acid, in Feces (PMID 25278499)
- [Atorvastatin affects regulation of bile acid metabolic process] which results in increased abundance of Chenodeoxycholic Acid, in Liver (PMID 25278499)
- [Atorvastatin affects regulation of bile acid metabolic process] which results in increased abundance of Deoxycholic Acid, in Feces (PMID 25278499)
- [Atorvastatin affects regulation of bile acid metabolic process] which results in increased abundance of Lithocholic Acid, in Serum (PMID 25278499)
- [Atorvastatin affects regulation of bile acid metabolic process] which results in increased abundance of muricholic acid, in Serum (PMID 25278499)
- [Atorvastatin affects regulation of bile acid metabolic process] which results in increased abundance of muricholic acid, in Liver (PMID 25278499)
- [Atorvastatin affects regulation of bile acid metabolic process] which results in increased abundance of muricholic acid, in Intestine, Large (PMID 25278499)
- [Atorvastatin affects regulation of bile acid metabolic process] which results in increased abundance of muricholic acid, in Feces (PMID 25278499)
- [Atorvastatin affects regulation of bile acid metabolic process] which results in increased abundance of Taurochenodeoxycholic Acid, in Liver (PMID 25278499)
- [Atorvastatin affects regulation of bile acid metabolic process] which results in increased abundance of Taurodeoxycholic Acid, in Feces (PMID 25278499)
- Atorvastatin results in decreased regulation of blood pressure, in Cardiovascular System (PMID 20951229)
- Atorvastatin inhibits the reaction [APP protein results in increased response to oxidative stress], in Hippocampus (PMID 20816828)
- Atorvastatin inhibits the reaction [Homocysteine results in increased response to oxidative stress], in Bone Marrow, Stem Cells, Endothelial Cells (PMID 20305681)
- Atorvastatin inhibits the reaction [Streptozocin results in increased response to oxidative stress], in Cardiovascular System (PMID 17279352)
- Atorvastatin results in decreased response to oxidative stress (PMID 20951229)
- RAC1 protein inhibits the reaction [Atorvastatin inhibits the reaction [Streptozocin results in increased response to oxidative stress]], in Cardiovascular System (PMID 17279352)
- Atorvastatin inhibits the reaction [[APOE protein affects the susceptibility to Dietary Fats] which affects superoxide dismutase activity], in Liver (PMID 32976958)
- Atorvastatin inhibits the reaction [Sodium Glutamate results in increased triglyceride biosynthetic process], in Plasma (PMID 19800637)
- Atorvastatin inhibits the reaction [[Dietary Fats affects triglyceride homeostasis] which results in increased abundance of Triglycerides], in Plasma (PMID 28554169)
- Atorvastatin inhibits the reaction [[Dietary Fats affects triglyceride homeostasis] which results in increased abundance of Triglycerides], in Liver (PMID 28554169)
- Atorvastatin inhibits the reaction [[[APOE protein affects the susceptibility to Dietary Fats] which affects triglyceride metabolic process] which affects the abundance of Triglycerides], in Serum (PMID 32976958)
- Atorvastatin inhibits the reaction [[[APOE protein affects the susceptibility to Dietary Fats] which affects triglyceride metabolic process] which affects the abundance of Triglycerides], in Liver (PMID 32976958)
- Atorvastatin inhibits the reaction [[Dietary Fats affects triglyceride metabolic process] which results in increased abundance of Triglycerides], in Serum (PMID 36006763)
- [Buthionine Sulfoximine co-treated with Atorvastatin co-treated with Ciprofloxacin] results in increased vacuole organization, in Kidney Tubules, Proximal, Cytoplasm (PMID 29679711)
